Organism: Clavibacter sepedonicus (Clavibacter michiganensis subsp. sepedonicus)

Sub-pathway: N-acetyl-alpha-D-glucosamine 1-phosphate from alpha-D-glucosamine 6-phosphate (route II)
Step 2 of 2: Bifunctional protein GlmU, gene glmU (CMS2470), UniProt B0RHI9, EC 2.7.7.23, 2.3.1.157
  alpha-D-glucosamine 1-phosphate + acetyl-CoA = N-acetyl-alpha-D-glucosamine 1-phosphate + CoA + H(+) [RHEA:13725]
  N-acetyl-alpha-D-glucosamine 1-phosphate + UTP + H(+) = UDP-N-acetyl-alpha-D-glucosamine + diphosphate [RHEA:13509]
  Cofactors: Mg(2+)
  Location: Cytoplasm
  Function: Catalyzes the last two sequential reactions in the de novo biosynthetic pathway for UDP-N-acetylglucosamine (UDP-GlcNAc). The C-terminal domain catalyzes the transfer of acetyl group from acetyl coenzyme A to glucosamine-1-phosphate (GlcN-1-P) to produce N-acetylglucosamine-1-phosphate (GlcNAc-1-P), which is converted into UDP-GlcNAc by the transfer of uridine 5-monophosphate (from uridine 5-triphosphate), a reaction catalyzed by the N-terminal domain.
  Evidence for the pathway: by sequence model

Sub-pathway: UDP-N-acetyl-alpha-D-glucosamine from N-acetyl-alpha-D-glucosamine 1-phosphate
Step 1 of 1: Bifunctional protein GlmU, gene glmU (CMS2470), UniProt B0RHI9, EC 2.7.7.23, 2.3.1.157
  alpha-D-glucosamine 1-phosphate + acetyl-CoA = N-acetyl-alpha-D-glucosamine 1-phosphate + CoA + H(+) [RHEA:13725]
  N-acetyl-alpha-D-glucosamine 1-phosphate + UTP + H(+) = UDP-N-acetyl-alpha-D-glucosamine + diphosphate [RHEA:13509]
  Cofactors: Mg(2+)
  Location: Cytoplasm
  Function: Catalyzes the last two sequential reactions in the de novo biosynthetic pathway for UDP-N-acetylglucosamine (UDP-GlcNAc). The C-terminal domain catalyzes the transfer of acetyl group from acetyl coenzyme A to glucosamine-1-phosphate (GlcN-1-P) to produce N-acetylglucosamine-1-phosphate (GlcNAc-1-P), which is converted into UDP-GlcNAc by the transfer of uridine 5-monophosphate (from uridine 5-triphosphate), a reaction catalyzed by the N-terminal domain.
  Evidence for the pathway: by sequence model

Pathway: UDP-N-acetyl-alpha-D-glucosamine biosynthesis (nucleotide-sugar biosynthesis) in Clavibacter sepedonicus (Clavibacter michiganensis subsp. sepedonicus).
